Dibutyl Phthalate
Pimephales promelas, Comparative Toxicogenomics Database, MeSH D003993

Dibutyl Phthalate results in increased expression of mRNA:
- CAT, CYP2K19 (PMID 23220035)

Dibutyl Phthalate binds to protein:
- ESR1 (PMID 19913605)
